Organism: Homo sapiens
Category: Metabolite Pathway / Drug Action

## Reactions and transport
1. Transport: Calcium [Endoplasmic Reticulum] => Calcium [Cytoplasm]; transporter: Inositol 1,4,5-trisphosphate receptor type 1 (ITPR1)
2. Histamine H1 receptor (Homo sapiens)_Gαq (Homo sapiens)_Guanosine diphosphate_Gβγ (Homo sapiens) (HRH1, GNAQ, GNB1, GNG2) => Histamine_Histamine H1 receptor (Homo sapiens) (HRH1) + Guanosine triphosphate_Gαq (Homo sapiens) (GNAQ) + Gβγ (GNB1, GNG2); in Cell Membrane
3. Water + phosphatidylinositol 4,5-bisphosphate => 1,2-diacyl-sn-glycerol + Inositol 1,4,5-trisphosphate; catalyst: 1-phosphatidylinositol 4,5-bisphosphate phosphodiesterase beta-1 (PLCB1); in Cell Membrane

## Regulation
[Guanosine triphosphate:Gαq] activates (+) Phospholipase C, beta 1
Histamine activates (+) [Histamine H1 receptor:Gαq:Guanosine diphosphate:Gβγ]
1,2-Diacyl-sn-glycerol activates (+) protein kinase C beta
Inositol 1,4,5-trisphosphate activates (+) Inositol 1,4,5-trisphosphate receptor type 1 (ITPR1)
protein kinase C beta activates (+) Nuclear factor NF-kappa-B p105 subunit (NFKB1)
Calcium activates (+) protein kinase C beta
Thonzylamine inhibits (-) [Histamine:Histamine H1 receptor]

## Linked pathways
Mast Cells Release Histamine via Histamine

## Proteins
Gβ (GNB1, P62873); Protein kinase C beta type (PRKCB, P05771); Inositol 1,4,5-trisphosphate receptor type 1 (ITPR1, Q14643); Guanine nucleotide-binding protein G(q) subunit alpha (GNAQ, P50148); 1-phosphatidylinositol 4,5-bisphosphate phosphodiesterase beta-1 (PLCB1, Q9NQ66); Gγ (GNG2, P59768); Nuclear factor NF-kappa-B p105 subunit (NFKB1, P19838); Histamine H1 receptor (HRH1, P35367)

## Metabolites
1,2-diacyl-sn-glycerol; Calcium; Guanosine diphosphate; Guanosine triphosphate; Histamine; Inositol 1,4,5-trisphosphate; Thonzylamine; Water; phosphatidylinositol 4,5-bisphosphate

## Summary
Thonzylamine is a first-generation ethylenediamine H1-antihistamine. H1-antihistamines interfere with the agonist action of histamine at the H1 receptor and are administered to attenuate inflammatory process in order to treat conditions such as allergic rhinitis, allergic conjunctivitis, and urticaria. Reducing the activity of the NF-κB immune response transcription factor through the phospholipase C and the phosphatidylinositol (PIP2) signalling pathways also decreases antigen presentation and the expression of pro-inflammatory cytokines, cell adhesion molecules, and chemotactic factors. Furthermore, lowering calcium ion concentration leads to increased mast cell stability which reduces further histamine release. First-generation antihistamines readily cross the blood-brain barrier and cause sedation and other adverse central nervous system (CNS) effects (e.g. nervousness and insomnia). Second-generation antihistamines are more selective for H1-receptors of the peripheral nervous system (PNS) and do not cross the blood-brain barrier. Consequently, these newer drugs elicit fewer adverse drug reactions.

## References
PMID 22035879, PMID 7913608, PMID 2174351, PMID 15393969, PMID 11118617, PMID 10760467, PMID 9628581, PMID 27108799, PMID 3095147, PMID 16710414, PMID 10833460, PMID 17974005

Pathway: Thonzylamine H1-Antihistamine Action (SMP0058769, PW059696)